Atxn2 (MGI:MGI:1277223)
GO-CAM causal activity model. Organism: Mus musculus.

Annotated activities:
- Atxn2 acts causally upstream of or within homeostasis of number of cells (acts on population of Purkinje cell) [PMID 10973246]
- Atxn2 acts causally upstream of or within neuromuscular process [PMID 10973246]
- Atxn2 acts causally upstream of or within neuron projection morphogenesis (occurs in Purkinje cell) [PMID 10973246]
- Atxn2 acts causally upstream of or within cerebellar Purkinje cell differentiation (results in acquisition of features of Purkinje cell) [PMID 10973246]
- Atxn2 acts causally upstream of or within negative regulation of multicellular organism growth [PMID 16293225]
- Atxn2 has not DNA binding domain binding [PMID 9668173]
Other statements:
- Atxn2 (located in cytoplasm (part of Purkinje cell)) [PMID 10973246]
- Atxn2 (located in cytoplasm) [PMID 10973246]
- Atxn2 (located in perinuclear region of cytoplasm (part of CNS neuron (sensu Vertebrata); part of hippocampus CA3)) [PMID 11471052]
- Atxn2 (located in perinuclear region of cytoplasm (part of brainstem; part of CNS neuron (sensu Vertebrata))) [PMID 11471052]
- Atxn2 (located in perinuclear region of cytoplasm (part of cerebellum; part of Purkinje cell)) [PMID 11471052]
- Atxn2 (located in perinuclear region of cytoplasm (part of cerebral cortex; part of CNS neuron (sensu Vertebrata))) [PMID 11471052]
- Atxn2 (located in perinuclear region of cytoplasm (part of metanephros)) [PMID 11471052]
- Atxn2 (located in perinuclear region of cytoplasm) [PMID 9668173]